Zfat: innate immunity interactions
Curated in InnateDB. Organism: Mus musculus.

- Zfat interacts with Tal1 (physical association; Zfat dna). chromatin immunoprecipitation assay, hematopoietic progenitor cell, hematopoietic cell line, PMID 19346495